Propofol
Drosophila melanogaster, Comparative Toxicogenomics Database, MeSH D015742

Propofol affects the localization of protein:
- Syx1A (PMID 29320738)

Effects on cell and tissue processes:
- Propofol results in decreased evoked neurotransmitter secretion, in Motor Neurons, Cells, Cultured (PMID 29320738)
- Propofol results in decreased exocytosis, in Motor Neurons, Cells, Cultured (PMID 29320738)
- Propofol affects maintenance of protein location in plasma membrane, in Motor Neurons, Cells, Cultured (PMID 29320738)
